Data on one enzyme class from the literature (BRENDA)
Reaction: adenosine-5'-diphospho-5'-(ribonucleotide)-[DNA] + H2O = AMP + 5'-phospho-(ribonucleotide)-[DNA]

Hanaoka, K.; Tanaka, W.; Kayanuma, M.; Shoji, M. A QM/MM study of the 5'-AMP DNA hydrolysis of aprataxin (2015), Chem. Phys. Lett., 631-632, 16-20 .
Organisms: Homo sapiens
Reaction and mechanism: adenosine-5'-diphospho-5'-(ribonucleotide)-[DNA] + H2O = AMP + 5'-phospho-(ribonucleotide)-[DNA] the catalytic reaction proceeds in three steps: substrate protonation, DNA deadenylation and histidine-AMP intermediate hydrolysis. The calculated activation energies for the second and third reactions are 19.0 and 10.5 kcal/mol, which can be attributed to a penta-coordinated AMP-phosphoryl formation and closing of a water molecule, respectively. A histidine-AMP intermediate is hydrolyzed easily in the third step when a water molecule closes within 3 A to the phosphorus nucleus; adenosine-5'-diphospho-5'-[DNA] + H2O = AMP + phospho-5'-[DNA] the catalytic reaction proceeds in three steps: substrate protonation, DNA deadenylation and histidine-AMP intermediate hydrolysis. The calculated activation energies for the second and third reactions are 19.0 and 10.5 kcal/mol, which can be attributed to a penta-coordinated AMP-phosphoryl formation and closing of a water molecule, respectively. A histidine-AMP intermediate is hydrolyzed easily in the third step when a water molecule closes within 3 A to the phosphorus nucleus
Natural substrates and products: additional information; comment, then products: aprataxin hydrolyses abnormal 5'-AMP DNA termini formed in abortive DNA ligations (not stated)
Substrates and products: aprataxin hydrolyses abnormal 5'-AMP DNA termini formed in abortive DNA ligations; products: (not stated)
Function: evolution aprataxin (APTX) belongs to a family of histidine triad (HIT) enzymes. Mutation of His138 to alanine does not completely abolish the catalytic activity; the residual activity is 25% of the wild-type enzyme activity. The DNA deadenylation reaction catalyzed by the H138A mutant can proceed by the protonated substrate; malfunction mutations of the APTX gene cause neurological diseases such as ataxia oculomotor aparaxia type 1 (AOA1); active site structure of APTX, and molecular reaction mechanism, modeling, overview. General acid-base catalysis of APTX with and important role of His138 as a general acid. The second step, the histidine-AMP intermediate hydrolysis, can proceed with the aid of the product DNA phosphate without a general base residue; physiological function 5'-AMP DNA hydrolysis of aprataxin, energy profile of the APTX catalytic reaction and the protonate states, by quantum mechanical/molecular mechanical (QM/MM) calculations and modeling, overview. Aprataxin hydrolyses abnormal 5'-AMP DNA termini formed in abortive DNA ligations, it is an important DNA repair enzyme
Variants: H138A site-directed mutagenesis, mutation of His138 to alanine does not completely abolish the catalytic activity, the residual activity is 25% of the wild-type enzyme activity. The DNA deadenylation reaction catalyzed by the H138A mutant can proceed by the protonated substrate

Horton, J.K.; Stefanick, D.F.; Caglayan, M.; Zhao, M.L.; Janoshazi, A.K.; Prasad, R.; Gassman, N.R.; Wilson, S.H. XRCC1 phosphorylation affects aprataxin recruitment and DNA deadenylation activity (2018), DNA Repair, 64, 26-33 .
Organisms: Homo sapiens, Saccharomyces cerevisiae
Natural substrates and products: adenosine-5'-diphospho-5'-[DNA] + H2O -> AMP + phospho-5'-[DNA] [Homo sapiens]; APTX-mediated DNA deadenylation activity (i.e. 5'-AMP removal) is measured in extracts of cells expressing wild-type XRCC1 or the XRCC1 phosphorylation mutant, and compared with activity in APTX-deficient and APTX-complemented human cells. APTX activity is lower in extracts from Xrcc1-/- and XRCC1 phosphorylation mutant cells compared to the robust activity in extract from wild-type XRCC1 expressing cells. And APTX-mediated DNA deadenylation activity (i.e. 5'-AMP removal) is measured in cell extracts of the XRCC1 variants, and compared with activity in patient AOA1 human fibroblasts and APTX-complemented cells [Homo sapiens]
Substrates and products: adenosine-5'-diphospho-5'-[DNA] + H2O -> AMP + phospho-5'-[DNA] [Saccharomyces cerevisiae]; APTX-mediated DNA deadenylation activity (i.e. 5'-AMP removal) is measured [Homo sapiens]
Cofactors: interaction with phosphorylated XRCC1 is a requirement for significant APTX recruitment to cellular DNA damage and enzymatic activity in cell extracts. XRCC1 is a multi-domain protein without catalytic activity [Homo sapiens, Saccharomyces cerevisiae]
Function: malfunction (ataxia oculomotor apraxia-1 (AOA1) is a recessive human neurodegenerative disorder linked to more than 20 distinct mutations in the gene encoding APTX. Although reminiscent of ataxia-telangiectasia, primary AOA1 fibroblasts exhibit only mild hypersensitivity to ionizing radiation) [Homo sapiens]; malfunction (while hnt3DELTA single mutants are not sensitive to DNA damaging agents, loss of HNT3 causes synergistic sensitivity to H2O2 in backgrounds that accumulate strand breaks with blocked termini, including apn1DELTA/apn2DELTA/tpp1DELTA and ntg1DELTA/ntg2DELTA/ogg1DELTA. Loss of HNT3 in rad27DELTA cells, which are deficient in long-patch base excision repair (LP-BER), results in synergistic sensitivity to H2O2 and methylmethane sulfonate, indicating that Hnt3 and LP-BER provide parallel pathways for processing 5'-AMPs. Loss of HNT3 also increases the sister chromatid exchange frequency. HNT3 deletion partially rescues H2O2 sensitivity in recombination deficient rad51DELTA and rad52DELTA cells, suggesting that Hnt3 promotes formation of a repair intermediate that is resolved by recombination. Expression of Myc-NLS-tagged human aprataxin from a plasmid complements HNT3 deletion) [Saccharomyces cerevisiae]; physiological function (aprataxin (APTX) is a DNA-adenylate hydrolase that removes 5'-AMP blocking groups from abortive ligation repair intermediates. Primary role of aprataxin is processing of adenylated 5' ends. XRCC1, a multi-domain protein without catalytic activity, interacts with a number of known repair proteins including APTX, modulating and coordinating the various steps of DNA repair. CK2- phosphorylation of XRCC1 is thought to be crucial for its interaction with the FHA domain of APTX. A phosphorylated XRCC1 is required for APTX recruitment.No interaction of APTX with a phosphorylation mutant of XRCC1) [Homo sapiens]; physiological function (Hnt3 promotes formation of a repair intermediate that is resolved by recombination. Hnt3 and LP-BER provide parallel pathways for processing 5'-AMPs, and Hnt3 promotes formation of a repair intermediate that is resolved by recombination. Lack of evidence for Hnt3 involvement in nonhomologous end joining) [Saccharomyces cerevisiae]
Localisation: nucleus [Homo sapiens]
Source tissue: fibroblast [Homo sapiens]
Variants: construction of hnt3DELTA single mutants and HNT3 knockout mutants, including apn1DELTA/apn2DELTA/tpp1DELTA and ntg1DELTA/ntg2DELTA/ogg1DELTA. Loss of HNT3 in rad27DELTA cells, which are deficient in long-patch base excision repair (LP-BER), results in synergistic sensitivity to H2O2 and methylmethane sulfonate. HNT3 deletion partially rescues H2O2 sensitivity in recombination deficient rad51DELTA and rad52DELTA cells. Hnt3 point mutations and complementation with human aprataxin. Phenotypes, overview [Saccharomyces cerevisiae]
Cloning: gene HNT3 encodes the aprataxin homologue, APTX, of Saccharomyces cerevisiae, transient transfection of XRCC1 wild-type, XPK4, and Xrcc1-/- cells with GFP-tagged APTX, Hnt3 point mutations and complementation with human Aprataxin [Saccharomyces cerevisiae]; transient transfection of XRCC1 wild-type, XPK4, and Xrcc1-/- cells with GFP-tagged APTX. Expression of Myc-NLS-tagged human aprataxin from a plasmid complements HNT3 deletion in Saccharomyces cerevisiae [Homo sapiens]

Tumbale, P.; Schellenberg, M.; Mueller, G.; Fairweather, E.; Watson, M.; Little, J.; Krahn, J.; Waddell, I.; London, R.; Williams, R. Mechanism of APTX nicked DNA sensing and pleiotropic inactivation in neurodegenerative disease (2018), EMBO J., 37, e98875 .
Organisms: Homo sapiens
Natural substrates and products: adenosine-5'-diphospho-5'-[DNA] + H2O -> AMP + phospho-5'-[DNA]
Substrates and products: adenosine-5'-diphospho-5'-[DNA] + H2O -> AMP + phospho-5'-[DNA]; adenosine-5'-diphospho-5'-[DNA] + H2O the enzyme can use nicked and blunt substrates; products: AMP + phospho-5'-[DNA]; substrate binding structure, overview; products: (not stated)
Metals and ions: Zn2+ required
Function: malfunction APTX human mutations cause the neurodegenerative disorder ataxia with oculomotor ataxia 1 (AOA1). AOA1 mutagenic effects on APTX solubility, stability, and catalytic activity, and molecular basis for APTX inactivation in AOA1, APTX mutations variably impact protein folding and activity, overview; physiological function the APTX RNA-DNA deadenylase protects genome integrity and corrects abortive DNA ligation arising during ribonucleotide excision repair and base excision DNA repair, APTX nicked DNA sensing and pleiotropic inactivation in neurodegenerative disease, mechanism
Variants: A198V site-directed mutagenesis, a mutation causing the neurodegenerative disorder ataxia with oculomotor ataxia 1 (AOA1); A198V/P206L site-directed mutagenesis, a mutation causing the neurodegenerative disorder ataxia with oculomotor ataxia 1 (AOA1); D185E site-directed mutagenesis, a mutation causing the neurodegenerative disorder ataxia with oculomotor ataxia 1 (AOA1); D267G site-directed mutagenesis, a mutation causing the neurodegenerative disorder ataxia with oculomotor ataxia 1 (AOA1); D267G/W279X site-directed mutagenesis, a mutation causing the neurodegenerative disorder ataxia with oculomotor ataxia 1 (AOA1); G231E site-directed mutagenesis, a mutation causing the neurodegenerative disorder ataxia with oculomotor ataxia 1 (AOA1); G231E/689insT site-directed mutagenesis, a mutation causing the neurodegenerative disorder ataxia with oculomotor ataxia 1 (AOA1); H201Q site-directed mutagenesis, a mutation causing the neurodegenerative disorder ataxia with oculomotor ataxia 1 (AOA1); H201R site-directed mutagenesis, a mutation causing the neurodegenerative disorder ataxia with oculomotor ataxia 1 (AOA1); K197Q site-directed mutagenesis, a mutation causing the neurodegenerative disorder ataxia with oculomotor ataxia 1 (AOA1); K197Q/W279X site-directed mutagenesis, a mutation causing the neurodegenerative disorder ataxia with oculomotor ataxia 1 (AOA1); L223P site-directed mutagenesis, a mutation causing the neurodegenerative disorder ataxia with oculomotor ataxia 1 (AOA1); L248M site-directed mutagenesis, a mutation causing the neurodegenerative disorder ataxia with oculomotor ataxia 1 (AOA1); R199H site-directed mutagenesis, a mutation causing the neurodegenerative disorder ataxia with oculomotor ataxia 1 (AOA1); R247X site-directed mutagenesis, not involved in AOA1 disease; R306X site-directed mutagenesis, a mutation causing the neurodegenerative disorder ataxia with oculomotor ataxia 1 (AOA1); R306X/W279X site-directed mutagenesis, a mutation causing the neurodegenerative disorder ataxia with oculomotor ataxia 1 (AOA1); S242N site-directed mutagenesis, a mutation causing the neurodegenerative disorder ataxia with oculomotor ataxia 1 (AOA1); V263G site-directed mutagenesis, a mutation causing the neurodegenerative disorder ataxia with oculomotor ataxia 1 (AOA1); V263G/P206L site-directed mutagenesis, a mutation causing the neurodegenerative disorder ataxia with oculomotor ataxia 1 (AOA1); W279R site-directed mutagenesis, a mutation causing the neurodegenerative disorder ataxia with oculomotor ataxia 1 (AOA1); W279R/IVS5 site-directed mutagenesis, a mutation causing the neurodegenerative disorder ataxia with oculomotor ataxia 1 (AOA1); W279X site-directed mutagenesis, a mutation causing the neurodegenerative disorder ataxia with oculomotor ataxia 1 (AOA1); W279X/I159fs site-directed mutagenesis, a mutation causing the neurodegenerative disorder ataxia with oculomotor ataxia 1 (AOA1); W279X/Q181X site-directed mutagenesis, a mutation causing the neurodegenerative disorder ataxia with oculomotor ataxia 1 (AOA1); W279X/R306X site-directed mutagenesis, a mutation causing the neurodegenerative disorder ataxia with oculomotor ataxia 1 (AOA1)
Temperature optimum: 25 37 assay at
Crystal structure: purified wild-type enzyme in complex with RNA/DNA, hAPTX-nicked-RNA-DNA-AMP-Zn2+ complex is grown by mixing 300 nl of 10 mg/ml hAptx (165-342) protein and 1 mM AMP, 1.5:1 DNA:protein molar ratio, in 150 mM NaCl, 20 mM Tris-HCl, pH 7.5, and 0.1% 2-mercaptoethanol, with an equal volume of precipitant solution containing 100 mM MES, pH 6.5, 16% w/v PEG 3350 at 4°C, methods for mutant product complexes hAPTX-R199H/RNA-DNA/AMP-Zn2+, hAPTXH201Q/RNA-DNA/AMP-Zn2+, hAPTX-S242N/RNA-DNA/AMPZn2+, hAPTX-L248M/DNA/AMP-Zn2+, and hAPTX-V263G/RNA-DNA/AMP-Zn2+, differ, overview. X-ray diffraction structure determination and analysis, molecular replacement using PDB ID 4NDG as a search model
Cloning: recombinant expression of His-tagged human APTX in Escherichia coli strain Rosetta 2 (DE3) cells
Purification: recombinant His-tagged human APTX from Escherichia coli strain Rosetta 2 (DE3) cells by nickel affinity chromatography
KM (mM): 0.0000171 adenosine-5'-diphospho-5'-[DNA] nicked DNA substrate, pH 7.5, 25-37°C, recombinant His-tagged wild-type enzyme; 0.0000371 adenosine-5'-diphospho-5'-[DNA] blunt DNA substrate, pH 7.5, 25-37°C, recombinant His-tagged wild-type enzyme
kcat (1/s): 0.38 adenosine-5'-diphospho-5'-[DNA] nicked DNA substrate, pH 7.5, 25-37°C, recombinant His-tagged wild-type enzyme; 0.51 adenosine-5'-diphospho-5'-[DNA] blunt DNA substrate, pH 7.5, 25-37°C, recombinant His-tagged wild-type enzyme
pH Optimum: 7.5 assay at
kcat/KM (1/mM/s): 13747 adenosine-5'-diphospho-5'-[DNA] blunt DNA substrate, pH 7.5, 25-37°C, recombinant His-tagged wild-type enzyme; 22222 adenosine-5'-diphospho-5'-[DNA] nicked DNA substrate, pH 7.5, 25-37°C, recombinant His-tagged wild-type enzyme

Garcia-Diaz, B.; Barca, E.; Balreira, A.; Lopez, L.C.; Tadesse, S.; Krishna, S.; Naini, A.; Mariotti, C.; Castellotti, B.; Quinzii, C.M. Lack of aprataxin impairs mitochondrial functions via downregulation of the APE1/NRF1/NRF2 pathway (2015), Hum. Mol. Genet., 24, 4516-4529 .
Organisms: Homo sapiens
Function: malfunction lack of aprataxin impairs mitochondrial functions, independent of its role in mitochondrial DNA repair, via downregulation of the APE1/NRF1/NRF2 pathway. Ataxia oculomotor apraxia type 1 (AOA1) is an autosomal recessive disease caused by mutations in APTX, which encodes the DNA strand-break repair protein aprataxin (APTX). CoQ10 deficiency is identified in fibroblasts and muscle of AOA1 patients carrying the common W279X mutation, and aprataxin has been localized to mitochondria in neuroblastoma cells, where it enhances preservation of mitochondrial function. The bioenergetics defect in AOA1-mutant fibroblasts and APTX-depleted Hela cells is caused by decreased expression of SDHA and genes encoding CoQ biosynthetic enzymes, in association with reductions of APE1, NRF1 and NRF2. APE1 depletion impairs NRF1 expression in Hela cells and resembles APTX knockdown clones, mitochondrial genes are downregulated in APE1-deficient cells owing to the regulatory role of APE1 on DNA-binding and transcriptional activity of NRF1; physiological function critical role of APTX in transcription regulation of mitochondrial function and the pathogenesis of AOA1 via a novel pathomechanistic pathway, which may be relevant to other neurodegenerative diseases
Source tissue: fibroblast; HeLa cell; muscle; neuroblastoma cell
Variants: the biochemical and molecular abnormalities in APTX-depleted cells are recapitulated by knockdown of APE1 in Hela cells and are rescued by overexpression of NRF1/2. Importantly, pharmacological upregulation of NRF1 alone by 5-aminoimidazone-4-carboxamide ribonucleotide does not rescue the phenotype, which, in contrast, is reversed by the upregulation of NRF2 by rosiglitazone. The lack of aprataxin causes reduction of the pathway APE1/NRF1/NRF2 and their target genes. APTX-mutant fibroblasts show reduced succinate dehydrogenase. APTX-mutant fibroblasts show reduced levels and biosynthesis of CoQ10. Levels of APE1 are reduced in APTX-mutant and APTX-depleted cells. Phenotype, overview; W279X naturally occuring mutation causing Ataxia oculomotor apraxia type 1 (AOA1) autosomal recessive disease

Enzyme: EC 3.1.11.7: adenosine-5'-diphospho-5'-[DNA] diphosphatase.
Class: Hydrolases > Acting on ester bonds > Exodeoxyribonucleases producing 5′-phosphomonoesters
Synonyms: 5'-App5'-DNA adenylate hydrolase, aprataxin, aprataxin-like protein, APTX, HNT3
Hanaoka 2015, Protein: APTX (Q7Z2E3)
Hanaoka 2015, Names used: aprataxin; APTX
Horton 2018, Protein: APTX (Q7Z2E3) [Homo sapiens]; HNT3 (Q08702) [Saccharomyces cerevisiae]
Horton 2018, Names used: aprataxin [Homo sapiens, Saccharomyces cerevisiae]; APTX [Homo sapiens, Saccharomyces cerevisiae]; DNA-adenylate hydrolase [Homo sapiens, Saccharomyces cerevisiae]; HNT3 [Saccharomyces cerevisiae, Homo sapiens]
Tumbale 2018, Protein: APTX (Q7Z2E3)
Tumbale 2018, Names used: APTX; RNA-DNA deadenylase
Garcia-Diaz 2015, Protein: APTX (Q7Z2E3)
Garcia-Diaz 2015, Names used: aprataxin; APTX